SynGO synapse annotation of Ncan
Organism: Mus musculus
Type: Gene Ontology causal activity model
Rationale: Fig. 2F shows immunogold labeling in the vicinity of an inhibitory axon terminal onto neuronal soma documenting Neurocan as component of the perisynaptic extracellular matrix. Fig2G shows specificity of the neurocan antibody where COS7 cells were transfected to express neurocan fused to alkaline phosphatase (Neurocan-AP), or alkaline phosphatase (AP) alone. Only cells expressing Neurocan-AP were positive for labeling. The AP transfected cells and control lacking primary antibody showed no signal, indicating specificity of the antibody.. Experimental description: C57BL/6 WT mice were anesthetized and perfused transcardially with phosphate bufered saline (PBS). p. 12

Annotated activities:
1. activity of Ncan [PMID 29670169]
   occurs in: perisynaptic extracellular matrix (part of GABA-ergic synapse (part of neocortex)) [PMID 29670169]

Gene products: Ncan